Pathway figure: mTOR pathway
Paper: Current Medical Treatment of Patients with Non-Colorectal Liver Metastases: Primary Tumor Breast Cancer. Cornelia Liedtke, et al. Viszeralmedizin. 2015 Dec;31(6):424-432. PMC4748775, F2
Automatic matches of the figure's words to Homo sapiens gene names (unchecked): AKT1, AKT3, PI3, MTOR, AKT2
